MNXR103071: Propanal exchange

Reaction: propanal (MNXM821) [side 1] = propanal (MNXM821) [side 2]
Mass and charge balanced. Transport between compartments.
Compounds:
- propanal (MNXM821; chebi:17153), C3H6O, charge 0, SMILES CCC=O

The same reaction in each source database:
- BiGG EX_ppal_e (Propanal exchange): Propanal [model boundary] = Propanal [extracellular]
- BiGG PPALtex (Propanal transport via diffusion (extracellular to periplasm)): Propanal [periplasm] = Propanal [extracellular]
- BiGG PPALtpp (Propanal transport via channel (periplasm)): Propanal [periplasm] = Propanal [cytosol]
- ModelSEED rxn09169 (propanal transport via diffusion (extracellular to periplasm); PPALtex; propanal transport via channel; propanal transport via diffusion): Propanal [inside] = Propanal [outside]
- ModelSEED rxn09170 (propanal transport via channel (periplasm); PPALtpp; propanal transport via channel; propanal transport via diffusion): Propanal [inside] = Propanal [outside]
- VMH PPALtex: Propanal [extracellular] => Propanal [periplasm]
